RHEA:52472: 16alpha,17beta-estriol + UDP-alpha-D-glucuronate = 16alpha,17beta-estriol 16-O-(beta-D-glucuronate) + UDP + H(+)

Left side:
- 16alpha,17beta-estriol [estriol]: CHEBI:27974; formula C18H24O3, charge 0; SMILES C[C@]12CC[C@@H]3c4ccc(O)cc4CC[C@H]3[C@@H]1C[C@@H](O)[C@@H]2O
- UDP-alpha-D-glucuronate [UDP-α-D-glucuronate(3−)]: CHEBI:58052; formula C15H19N2O18P2, charge -3; SMILES O=C([O-])[C@H]1O[C@H](OP(=O)([O-])OP(=O)([O-])OC[C@H]2O[C@@H](n3ccc(=O)[nH]c3=O)[C@H](O)[C@@H]2O)[C@H](O)[C@@H](O)[C@@H]1O
Right side:
- 16alpha,17beta-estriol 16-O-(beta-D-glucuronate) [estriol 16-O-(β-D-glucuronide)(1−)]: CHEBI:136650; formula C24H31O9, charge -1; SMILES C[C@]12CC[C@@H]3c4ccc(O)cc4CC[C@H]3[C@@H]1C[C@@H](O[C@@H]1O[C@H](C(=O)[O-])[C@@H](O)[C@H](O)[C@H]1O)[C@@H]2O
- UDP [UDP(3−)]: CHEBI:58223; formula C9H11N2O12P2, charge -3; SMILES O=c1ccn([C@@H]2O[C@H](COP(=O)([O-])OP(=O)([O-])[O-])[C@@H](O)[C@H]2O)c(=O)[nH]1
- H(+) [hydron]: CHEBI:15378; formula H, charge 1; SMILES [H+]
Reaction SMILES (left to right): [H][C@@]12CCC3=C(C=CC(O)=C3)[C@@]1([H])CC[C@]1(C)[C@@H](O)[C@H](O)C[C@@]21[H].O=C1C=CN([C@@H]2O[C@H](COP(=O)([O-])OP(=O)([O-])O[C@H]3O[C@H](C(=O)[O-])[C@@H](O)[C@H](O)[C@H]3O)[C@@H](O)[C@H]2O)C(=O)N1>>[H][C@@]12CCC3=C(C=CC(O)=C3)[C@@]1([H])CC[C@]1(C)[C@@H](O)[C@H](O[C@@H]3O[C@H](C(=O)[O-])[C@@H](O)[C@H](O)[C@H]3O)C[C@@]21[H].O=C1C=CN([C@@H]2O[C@H](COP(=O)([O-])OP(=O)([O-])[O-])[C@@H](O)[C@H]2O)C(=O)N1.[H+]
Status: approved, chemically balanced.
Gene Ontology function: GO:0015020 glucuronosyltransferase activity
Specific form of: alcohol glucuronate acceptor + UDP-alpha-D-glucuronate = a beta-D-glucuronoside + UDP + H(+) (RHEA:63692)

Enzymes curated in Swiss-Prot (2 proteins, 2 organisms):
- Homo sapiens (Human): UGT2B7, UDP-glucuronosyltransferase 2B7 (P16662; physiological direction left-to-right; experimental; PMID:23288867)
- Rattus norvegicus (Rat): Ugt2b7, UDP-glucuronosyltransferase 2B7 (Q62789; physiological direction left-to-right; by similarity)

Literature: PMID:23288867
